Ligand: Wnt3a
Organism: Mus musculus
Protein name: Protein Wnt-3a

Receptors in cell-cell communication lists:
- Fzd1 (Frizzled-1): listed by Baccin 2020, Cain 2020, CellTalkDB, ConnectomeDB2025, NicheNet v1, OmniPath ligrecextra, Skelly 2018; predicted; stimulation; secreted ligand; curators' verdict: not expressed; PMID 20667980, 10557084, 25605717, 28733458, 11029007, 10601008, 21078818
- Fzd2 (Frizzled-2): listed by Baccin 2020, Cain 2020, CellTalkDB, ConnectomeDB2025, NicheNet v1, OmniPath ligrecextra, Skelly 2018; predicted; stimulation; secreted ligand; curators' verdict: not expressed; PMID 25605717, 19910923, 28733458, 18215320
- Fzd5 (Frizzled-5): listed by Baccin 2020, Cain 2020, CellTalkDB, ConnectomeDB2025, NicheNet v1, OmniPath ligrecextra, Skelly 2018; predicted; stimulation; secreted ligand; curators' verdict: not expressed; PMID 25605717, 22753465, 28733458, 37014927, 24032637, 17117926
- Fzd6 (Frizzled-6): listed by Baccin 2020, Cain 2020, CellTalkDB, ConnectomeDB2025, NicheNet v1, OmniPath ligrecextra, Skelly 2018; inferred from the human pair; stimulation; secreted ligand; curators' verdict: not expressed; PMID 24032637, 24873871, 19901330, 21128903, 21665003, 30594556
- Fzd7 (Frizzled-7): listed by Baccin 2020, Cain 2020, CellTalkDB, ConnectomeDB2025, NicheNet v1, OmniPath ligrecextra, Skelly 2018; predicted; stimulation; secreted ligand; curators' verdict: not expressed; PMID 28600348, 25605717, 28733458, 18215320
- Fzd8 (Frizzled-8): listed by Baccin 2020, Cain 2020, CellTalkDB, ConnectomeDB2025, NicheNet v1, OmniPath ligrecextra, Skelly 2018; predicted; stimulation; secreted ligand; curators' verdict: not expressed; PMID 20093360, 22303445, 25605717, 30304675, 22653731
- Ryk (Inactive tyrosine-protein kinase RYK): listed by Baccin 2020, Cain 2020, ConnectomeDB2025, LIANA mouse consensus, NicheNet v1, OmniPath ligrecextra, Skelly 2018; predicted; stimulation; secreted ligand; curators' verdict: not expressed; PMID 15454084, 23331499, 18988627
- Apcdd1 (Protein APCDD1): listed by Baccin 2020, Cain 2020, CellTalkDB, LIANA mouse consensus, OmniPath ligrecextra, Skelly 2018; secreted ligand; curators' verdict: not expressed; PMID 20393562
- Lrp6 (Low-density lipoprotein receptor-related protein 6): listed by Baccin 2020, Cain 2020, CellTalkDB, ConnectomeDB2025, NicheNet v1, Skelly 2018; predicted; secreted ligand; curators' verdict: not expressed; PMID 29176883, 25425204, 12897152, 20093360, 20713706, 30594556, 33545636, 14739301
- Lrp1 (Prolow-density lipoprotein receptor-related protein 1): listed by Baccin 2020, Cain 2020, LIANA mouse consensus, NicheNet v1, Skelly 2018; predicted; secreted ligand; curators' verdict: not expressed; PMID 14739301
- Atp6ap2 (Renin receptor): listed by Cain 2020, LIANA mouse consensus, OmniPath ligrecextra, Skelly 2018; PMID 32196115
- Lrp5 (Low-density lipoprotein receptor-related protein 5): listed by CellTalkDB, ConnectomeDB2025, NicheNet v1, OmniPath ligrecextra; inferred from the human pair; predicted; stimulation; PMID 29176883, 11336703, 23638027, 21078818, 15578921, 25425204
- Fzd3 (Frizzled-3): listed by CellTalkDB, ConnectomeDB2025, NicheNet v1; inferred from the human pair; predicted; PMID 24991956, 18212053
- Fzd4 (Frizzled-4): listed by CellTalkDB, ConnectomeDB2025, NicheNet v1; predicted; PMID 25605717, 27458145, 28733458, 30304675
- Fzd1+Lrp5: listed by CellChatDB v2, LIANA mouse consensus; WNT signalling; secreted signaling; KEGG: mmu04310; PMID 23209147
- Fzd1+Lrp6: listed by CellChatDB v2, LIANA mouse consensus; WNT signalling; secreted signaling; KEGG: mmu04310; PMID 23209147
- Fzd10 (Frizzled-10): listed by ConnectomeDB2025, NicheNet v1; inferred from the human pair; predicted; PMID 24599775, 28733458
- Fzd10+Lrp5: listed by CellChatDB v2, LIANA mouse consensus; WNT signalling; secreted signaling; KEGG: mmu04310; PMID 23209147
- Fzd10+Lrp6: listed by CellChatDB v2, LIANA mouse consensus; WNT signalling; secreted signaling; KEGG: mmu04310; PMID 23209147
- Fzd2+Lrp5: listed by CellChatDB v2, LIANA mouse consensus; WNT signalling; secreted signaling; KEGG: mmu04310; PMID 23209147
- Fzd2+Lrp6: listed by CellChatDB v2, LIANA mouse consensus; WNT signalling; secreted signaling; KEGG: mmu04310; PMID 23209147
- Fzd3+Lrp5: listed by CellChatDB v2, LIANA mouse consensus; WNT signalling; secreted signaling; KEGG: mmu04310; PMID 23209147
- Fzd3+Lrp6: listed by CellChatDB v2, LIANA mouse consensus; WNT signalling; secreted signaling; KEGG: mmu04310; PMID 23209147
- Fzd4+Lrp5: listed by CellChatDB v2, LIANA mouse consensus; WNT signalling; secreted signaling; KEGG: mmu04310; PMID 23209147
- Fzd4+Lrp6: listed by CellChatDB v2, LIANA mouse consensus; WNT signalling; secreted signaling; KEGG: mmu04310; PMID 23209147
- Fzd5+Lrp5: listed by CellChatDB v2, LIANA mouse consensus; WNT signalling; secreted signaling; KEGG: mmu04310; PMID 23209147
- Fzd5+Lrp6: listed by CellChatDB v2, LIANA mouse consensus; WNT signalling; secreted signaling; KEGG: mmu04310; PMID 23209147
- Fzd6+Lrp5: listed by CellChatDB v2, LIANA mouse consensus; WNT signalling; secreted signaling; KEGG: mmu04310; PMID 23209147
- Fzd6+Lrp6: listed by CellChatDB v2, LIANA mouse consensus; WNT signalling; secreted signaling; KEGG: mmu04310; PMID 23209147
- Fzd7+Lrp5: listed by CellChatDB v2, LIANA mouse consensus; WNT signalling; secreted signaling; KEGG: mmu04310; PMID 23209147
- Fzd7+Lrp6: listed by CellChatDB v2, LIANA mouse consensus; WNT signalling; secreted signaling; KEGG: mmu04310; PMID 23209147
- Fzd8+Lrp5: listed by CellChatDB v2, LIANA mouse consensus; WNT signalling; secreted signaling; KEGG: mmu04310; PMID 23209147
- Fzd8+Lrp6: listed by CellChatDB v2, LIANA mouse consensus; WNT signalling; secreted signaling; KEGG: mmu04310; PMID 23209147
- Fzd9+Lrp5: listed by CellChatDB v2, LIANA mouse consensus; WNT signalling; secreted signaling; KEGG: mmu04310; PMID 23209147
- Fzd9+Lrp6: listed by CellChatDB v2, LIANA mouse consensus; WNT signalling; secreted signaling; KEGG: mmu04310; PMID 23209147
- Lgr5 (Leucine-rich repeat-containing G protein-coupled receptor 5): listed by ConnectomeDB2025, LIANA mouse consensus; inferred from the human pair; PMID 22473993
- Ptk7 (Inactive tyrosine-protein kinase 7): listed by CellTalkDB, ConnectomeDB2025; inferred from the human pair; PMID 28420671, 21772251
- A0A0N4SUL9: listed by OmniPath ligrecextra; stimulation; PMID 19339249, 14739301, 12897152, 19910923, 33961781, 21944579, 22491013, 16890161, 22726442, 25336320, 20093360, 18772438, 24265322, 21078818, 23400998, 15578921
- A0A0R4J0I9: listed by OmniPath ligrecextra; PMID 14739301
- App (Amyloid-beta precursor protein): listed by ConnectomeDB2025; inferred from the human pair; PMID 34515635
- Cdh2 (Cadherin-2): listed by NicheNet v1; predicted
- Dlg1 (MAGUK scaffold protein DLG1): listed by NicheNet v1; predicted
- Dlg4 (MAGUK scaffold protein DLG4): listed by NicheNet v1; predicted
- Frzb (Secreted frizzled-related protein 3): listed by NicheNet v1; predicted
- Gpc3 (Glypican-3): listed by ConnectomeDB2025; inferred from the human pair; PMID 30963603
- Gpc4 (Glypican-4): listed by NicheNet v1; predicted
- Gpc5 (Glypican-5): listed by ConnectomeDB2025; inferred from the human pair; PMID 27157618
- Igf1r (Insulin-like growth factor 1 receptor): listed by CellTalkDB; PMID 24298236
- Ptpro (Receptor-type tyrosine-protein phosphatase O): listed by NicheNet v1; predicted
- Ror1 (Inactive tyrosine-protein kinase transmembrane receptor ROR1): listed by LIANA mouse consensus
- Ror2 (Tyrosine-protein kinase transmembrane receptor ROR2): listed by NicheNet v1; predicted
- Sfrp1 (Secreted frizzled-related protein 1): listed by NicheNet v1; predicted
- Sfrp4 (Secreted frizzled-related sequence protein 4): listed by NicheNet v1; predicted
- Traf2 (TNF receptor-associated factor 2): listed by NicheNet v1; predicted